Dusp21 (MGI:MGI:1920797)
Organism: Mus musculus
Type: Gene Ontology causal activity model

Annotated activities:
- Dusp21 acts causally upstream of or within protein targeting to membrane [sequence similarity: PMID 18385140]
- Dusp21 acts causally upstream of or within protein localization to organelle [sequence similarity: PMID 18385140]
- Dusp21 acts causally upstream of or within protein localization to mitochondrion [sequence similarity: PMID 18385140]
- Dusp21 has phosphatase activity [sequence similarity: PMID 18385140]
Other statements:
- Dusp21 (located in extrinsic component of membrane) [sequence similarity: PMID 18385140]
- Dusp21 (located in mitochondrial inner membrane) [sequence similarity: PMID 18385140]
- Dusp21 (located in mitochondrial intermembrane space) [sequence similarity: PMID 18385140]
- Dusp21 (located in mitochondrion) [sequence similarity: PMID 18385140]